# C5a-C6a:C2c+*-*+O6a:C1b+O5a-C1b+O6a
KEGG reaction class RC02018 (atom-type changes at the reaction centre, the different atoms and the matched atoms)

Substrate-product pairs
  3-Hydroxy-5,9,17-trioxo-4,5:9,10-disecoandrosta-1(10),2-dien-4-oate / 3-[(3aS,4S,7aS)-7a-Methyl-1,5-dioxo-octahydro-1H-inden-4-yl]propanoate
  3-(Methylthio)propanoate / 1,2-Dihydroxy-5-(methylthio)pent-1-en-3-one

Reactions
  3-Hydroxy-5,9,17-trioxo-4,5:9,10-disecoandrosta-1(10),2-dien-4-oate + H2O <=> 3-[(3aS,4S,7aS)-7a-Methyl-1,5-dioxo-octahydro-1H-inden-4-yl]propanoate + (2Z,4Z)-2-Hydroxyhexa-2,4-dienoate (R09883)
  1,2-Dihydroxy-5-(methylthio)pent-1-en-3-one + Oxygen <=> 3-(Methylthio)propanoate + Formate + CO (R07363)

Pathways
  Cysteine and methionine metabolism (rn00270)
  Steroid degradation (rn00984)
  Metabolic pathways (rn01100)
  Degradation of aromatic compounds (rn01220)

Orthologs
  1,2-dihydroxy-3-keto-5-methylthiopentene dioxygenase [EC:1.13.11.53 1.13.11.54] (K08967)
  4,5:9,10-diseco-3-hydroxy-5,9,17-trioxoandrosta-1(10),2-diene-4-oate hydrolase [EC:3.7.1.17] (K16050)
